SULT1E1, sulfotransferase family 1E, estrogen-preferring, member 1 (Homo sapiens)

Lipid-related gene in the LIPID MAPS Proteome Database (LMP000700). Gene ID 6783. UniProt P49888.

Synonyms: EST; EST-1; ST1E1; STE
Map Location: 4q13.1
EC Number: 2.8.2.4
Summary: Sulfotransferase enzymes catalyze the sulfate conjugation of many hormones, neurotransmitters, drugs, and xenobiotic compounds. These cytosolic enzymes are different in their tissue distributions and substrate specificities. The gene structure (number and length of exons) is similar among family members. This gene encodes a protein that transfers a sulfo moiety to and from estrone, which may control levels of estrogen receptors. [provided by RefSeq, Jul 2008]
Catalytic Activity: 3'-phosphoadenylyl sulfate + estrone = adenosine 3',5'-bisphosphate + estrone 3-sulfate.
Function: Sulfotransferase that utilizes 3'-phospho-5'-adenylyl sulfate (PAPS) as sulfonate donor to catalyze the sulfate conjugation of estradiol and estrone. May play a role in the regulation of estrogen receptor activity by metabolizing free estradiol. Maximally sulfates beta-estradiol and estrone at concentrations of 20 nM. Also sulfates dehydroepiandrosterone, pregnenolone, ethinylestradiol, equalenin, diethylstilbesterol and 1-naphthol, at significantly higher concentrations; however, cortisol, testosterone and dopamine are not sulfated.
Similarity: Belongs to the sulfotransferase 1 family.
Subcellular Location: Cytoplasm.
Subunit: Homodimer. {ECO
Tissue Specificity: Liver, intestine and at lower level in the kidney.
KEGG pathways: Steroid hormone biosynthesis
GO function: estrone sulfotransferase activity (TAS); flavonol 3-sulfotransferase activity (IDA); steroid binding (IEA); steroid sulfotransferase activity (IDA)
GO process: 3'-phosphoadenosine 5'-phosphosulfate metabolic process (TAS); estrogen metabolic process (IDA); female pregnancy (IEA); small molecule metabolic process (TAS); steroid metabolic process (TAS); sulfation (IDA); xenobiotic metabolic process (TAS)
GO component: cytosol (TAS)
Domains: P-loop containing nucleoside triphosphate hydrolase; Sulfotransferase domain